Possible Homo sapiens genes, matched automatically to the figure's text: BAK1, MAML1, MAML3, MAML2, F2, EEF1B2P2, BHLHE22, ABCC8, C1QA, C1QB, C1QC, C1R, C1S, CTSA

Caption: The schematic diagram showing aliphatic, aromatic, and indolic GSLs biosynthetic pathways in Arabidopsis plant cell. The biosynthesis of aliphatic, aromatic, and indolic GSL compounds generally requires three and two biosynthetic phases, respectively. The first phase ‘side‐chain elongation’ for the aliphatic GSL biosynthetic pathway takes place in the chloroplast where BCAT3, BCAT4, MAM12/3, IPMI1/2 and IMD1 play a role in the side‐chain elongation to the precursor amino acid, methionine (Met) to synthesise Aldoxime. The synthesised aldoxime from ‘side‐chain elongation’ then undergoes the second phase ‘core structure formation’ to generate desulfo‐GSL. In case of aromatic GSL biosynthesis, phenylalanine (Phe) in the chloroplast are processed to chain‐elongated Phe, and then further processed by ‘core structure formation’ which is shared with aliphatic GSLs. Then, desulfo‐GSLs enters the third phase ‘secondary modification’ phase for the production of a diversity of aliphatic and aromatic GSL compounds. In the case of indolic GSL biosynthesis, tryptophan (Trp) directly enters to the ‘core structure formation’ phase. Next, desulfo‐GSL undergoes the ‘secondary modification’ phase to generate diverse indolic GSL compounds like I3M, 4OHI3M, 1MOI3M and 4MOI3M. Major MYB TFs controlling each aliphatic and indolic GSL biosynthesis were indicated with red letters in the circle. Each catalytic step is conducted by blue‐coloured enzymes. Outest box with green two lines represents plant cell membrane and wall. Abbreviated GSLs: 4MTB, 4‐methylthiobutyl; 4MSOB, 4‐methylsulfinylbutyl; 4OHB, 4‐hydroxybutyl; 3‐B, 3‐butenyl; 5MTP, 5‐methylthiopentyl; 5MSOP, 5‐methylsulfinylpentyl; 2PE, 2‐phenylethyl; I3M, indol‐3‐ylmethyl; 1OHI3M, 1‐hydroxyindol‐3‐ylmethyl; 1MOI3M, 1‐methoxyindol‐3‐ylmethyl; 4OHI3M, 4‐hydroxyindol‐3‐ylmethyl; 4MOI3M, 4‐methoxyindol‐3‐ylmethyl
Paper: Bivalent Histone Modifications Orchestrate Temporal Regulation of Glucosinolate Biosynthesis During Wound‐Induced Stress Responses in Arabidopsis. Dasom Choi, et al. Plant Cell Environ. 2025 Oct 08;49(1). PMC12675981, F1
Pathway figure: Schematic diagram showing aliphatic, aromatic, and indolic GSLs biosynthetic pathways in Arabidopsis plant cell
